Possible Homo sapiens genes, matched automatically to the figure's text: EIF2A, ATF4, ATF2

Caption: Signal transduction pathways of the amino acid (AA) response (AAR). The AAR represents a collection of signal transduction pathways that are activated by AA deprivation of mammalian cells. There are differences between cell types, such as which mitogen-activated protein kinases are activated, but the central pathway of general control nonderepressible 2 (GCN2)–eukaryotic initiation factor 2–activating transcription factor 4 (ATF4) appears to be ubiquitously expressed and regulated in all tissues. Likewise, the phosphorylation of ATF2 may well be a universal response, but the tissue distribution of the nuclear factor κB (NF-κB) activation has not been established. The autoregulatory induction of cJUN by the AAR occurs in cultured transformed cells to a much greater extent than in nontransformed counterparts, although the response has not yet been studied in vivo. The initial AA sensor for the cJUN and phosphorylated ATF2 (p-ATF2) pathways has not been determined conclusively. Interestingly, the 4 pathways shown rely on a variety of molecular mechanisms. The synthesis of ATF4 protein is translationally controlled, the phosphorylation of preexisting cJUN and ATF2 protein is mediated by mitogen-activated protein kinase signaling, and NF-κB activation occurs as a consequence of disassociation, but not degradation, of IκB. See the text for additional details. GPCR, G protein–coupled receptor; IκB, inhibitory kappa beta; JNK, c-Jun N-terminal kinase; MEK/ERK, mitogen-activated protein kinase/extracellular-regulated kinase.
Paper: The Transcription Factor Network Associated With the Amino Acid Response in Mammalian Cells. Michael S. Kilberg, et al. Adv Nutr. 2012 May;3(3):295-306. PMC3649461, F1
Pathway figure: Signal transduction pathways of the amino acid (AA) response (AAR)
